Compound: 3-Keto-beta-D-galactose
KEGG compound C05394

Properties:
  Formula: C6H10O6
  Exact mass: 178.0477
  Mol weight: 178.14

Reactions:
  3-Ketolactose + H2O <=> 3-Keto-beta-D-galactose + beta-D-Glucose (R04783, EC 3.2.1.23)
  3-Ketolactose + H2O <=> 3-Keto-beta-D-galactose + beta-D-Glucose (R06144, EC 3.2.1.23)

Cross-references:
  PubChem: 7764
  ChEBI: 27453
  NIKKAJI: J2.369.908G
